T-box(Gly) regulon
Streptococcus gallolyticus UCN34, RegPrecise 3

Biological process: Amino acid metabolism
Effector: Gly-tRNA
Regulator family: RF00230
Regulog: T-box(Gly) - Streptococcaceae
Regulator type: RNA regulatory element
Size: 3 genes in 1 operons
Method: comparative genomics reconstruction; positions are relative to the first gene's start codon

Regulated operons:
- glyQ-glyS-ylaC. Element: AATACTCTTTAAAGA... at -268 (score 49.9). Genes: glyQ (GALLO_0391): Glycyl-tRNA synthetase alpha chain (EC 6.1.1.14); glyS (GALLO_0392): Glycyl-tRNA synthetase beta chain (EC 6.1.1.14); ylaC (GALLO_0393): hypothetical protein.
